Pathway figure: A schematic representation of P
Paper: Global response of Plasmodium falciparum to hyperoxia: a combined transcriptomic and proteomic approach. Marylin Torrentino-Madamet, et al. Malar J. 2011;10:4-4. PMC3030542, F7

Caption: A schematic representation of P. falciparum metabolic adaptation to hyperoxia exposure. Metabolic pathways based on the Ginsburg Pathway [] for glycolysis (cytoplasmic), respiratory chain (mitochondria, blue and yellow) and haemoglobin digestion (digestive vacuolar, orange) are shown. The gene IDs (PlasmoDB) are reported for each enzymatic reaction. Human protein names are underlined. Up- and down-regulated genes and reactive oxygen species (ROS) production are indicated in red and blue characters, respectively.
